# KRAS
Type: protein
Organism: Homo sapiens
Identifier: P01116
Protein name: GTPase KRas

Curated causal relations that act on it:
EML4-ALK (fusion protein) up-regulates KRAS (indirect).
  Evidence (PMID 19483050; Homo sapiens): A recurrent gene fusion between echinoderm microtubule-associated protein-like 4 (EML4;and, occasionally, of other fusion partners) and the anaplastic lymphoma kinase (ALK) geneoccurs in of NSCLCs , resulting in activation of a potent ALK fusion protein.ALK fusion protein is usually found in never-smoker subjects. Although relatively rare, therelative paucity of fusion proteins known to contribute to lung cancer pathogenesis makes this a finding of biological interest. Although present understanding of the ALK fusion protein is limited, it may play a role in activating RAS. Thus it is negatively associated with thepresence of KRAS or EGFR mutations, and may favour ADC histology and never-smokerstatus.

FNTA (Protein farnesyltransferase/geranylgeranyltransferase type-1 subunit alpha) up-regulates the activity of KRAS.
  Evidence (PMID 24294527; Homo sapiens): Major investments have been made to target Ras through indirect routes. Inhibition of farnesyl transferase to block Ras maturation has failed in large clinical trials.

FNTB (Protein farnesyltransferase subunit beta) up-regulates the activity of KRAS.
  Evidence (PMID 24294527; Homo sapiens): Major investments have been made to target Ras through indirect routes. Inhibition of farnesyl transferase to block Ras maturation has failed in large clinical trials.

MVD (Diphosphomevalonate decarboxylase) stabilizes KRAS (indirect).
  Evidence (PMID 12646231; Chlorocebus aethiops): An overexpression of mot-2 resulted in reduced level of Ras and phosphorylated ERK2. These were rescued by co-expression of MPD from an exogenous promoter demonstrating a functional link between mot-2, MPD, and Ras. Ras and its oncogenic forms act as key players in controlling proliferation of normal and cancerous cells. Assigning mot-2 upstream of p21Ras offers an important mechanism for influence over cell proliferation. Therefore, we ra tionaled to investigate if overexpression of MPD could affect the steady state levels of Ras by affecting its prenylationTransient transfections of MPD-myc in COS 7 cells resulted in higher stable levels of Ras as compared to the untransfected cells (Fig. 3A, compare lanes 4 and 8 and Fig. 3B)

Av/b3 integrin (complex: ITGB3, ITGAV) up-regulates the activity of KRAS by binding.
  Evidence (PMID 32745890; Homo sapiens, pancreatic cancer cell; Oncogenic RAS): Oncogenic RAS requires a protein scaffold to induce downstream signaling and macropinocytosis, three separate studies have identified upstream and downstream regulators that help drive this process in cancer cells. Anchorage-independent growth of cancer cells is supported by avb3 integrins which can be clustered by the extracellular lectin, galectin-3 to drive mutant RAS-mediated macropinocytosis for nutrient supplementation and growth of anchorage-independent cells. Secreted galectin-3 was found to bind to the N-glycans on surface avb3 integrins, clustering the integrins on the surface of the nonadherent cells for the recruitment of mutant KRAS as a signaling platform for inducing macropinocytosis.

EFR3A (Protein EFR3 homolog A) up-regulates the quantity of KRAS by binding.
  Evidence (PMID 34504076; Homo sapiens, HEK-293 cell): EFR3A directly binds to active KRAS through its C-terminus. EFR3A promotes the localization and nanoclustering of KRAS at the plasma membrane.

RAP1GDS1 (Rap1 GTPase-GDP dissociation stimulator 1) up-regulates KRAS by binding.
  Evidence (PMID 21242305; Homo sapiens): Smggds has been previously shown to activate a wide variety of small gtpases, including the ras family members rap1a, rap1b, and k-ras, as well as the rho family members cdc42, rac1, rac2, rhoa, and rhob

RASGEF1B (Ras-GEF domain-containing family member 1B) up-regulates KRAS by binding.
  Evidence (PMID 19201597; Homo sapiens): Gefs catalyse the transition from gdp-bound, inactive ras to gtp-bound, active ras.

RASGEF1C (Ras-GEF domain-containing family member 1C) up-regulates KRAS by binding.
  Evidence (PMID 19201597; Homo sapiens): Gefs catalyse the transition from gdp-bound, inactive ras to gtp-bound, active ras.

RASSF5 (Ras association domain-containing protein 5) up-regulates the activity of KRAS by binding.
  Evidence (PMID 22195963; Homo sapiens): NORE1A can bind K-Ras.GTP through its RA domain and regulate the proapoptotic activity of MST1/2 kinases

RIN1 (Ras and Rab interactor 1) up-regulates KRAS by binding.
  Evidence (PMID 11784866; Homo sapiens): We demonstrate that the ras effector protein rin1 binds to activated ras with an affinity (k(d), 22 nm) similar to that observed for raf1.

TRiC (complex: TCP1, CCT6A, CCT5, CCT3, CCT8, CCT4, CCT2, CCT7) stabilizes KRAS by binding.
  Evidence (PMID 36185250; Homo sapiens): Mammalian cells contain an evolutionarily conserved type II chaperonin called chaperonin containing tailless complex polypeptide 1 (CCT) or tailless complex polypeptide 1 ring complex (TRiC). The CCT complex is composed of eight subunits [CCT1-8 (yeast) or CCTα-θ (mammals)] and folds substrates needed for cell invasion and proliferation, such as actin, tubulin, and cell division cycle protein 20 homolog (cdc20), as well as oncoproteins like signal transducer and activator of transcription 3 (STAT3), Kirsten rat sarcoma viral oncogene homolog (KRAS), and Myelocytomatosis (MYC).

PTPN11 (Tyrosine-protein phosphatase non-receptor type 11) up-regulates the activity of KRAS by dephosphorylation at Tyr32 (QNHFVDEyDPTIEDS).
  Evidence (PMID 26617336; Homo sapiens, HEK-293 cell): Here we identify SHP2 as the ubiquitously expressed tyrosine phosphatase that preferentially binds to and dephosphorylates Ras to increase its association with Raf and activate downstream proliferative Ras/ERK/MAPK signalling.

RAPGEF5 (Rap guanine nucleotide exchange factor 5) up-regulates KRAS as a guanine nucleotide exchange factor.
  Evidence (PMID 19201597; Homo sapiens): Gefs catalyse the transition from gdp-bound, inactive ras to gtp-bound, active ras.

RASGEF1A (Ras-GEF domain-containing family member 1A) up-regulates KRAS as a guanine nucleotide exchange factor.
  Evidence (PMID 19201597; Homo sapiens): Gefs catalyse the transition from gdp-bound, inactive ras to gtp-bound, active ras.

SOS1 (Son of sevenless homolog 1) up-regulates KRAS as a guanine nucleotide exchange factor.
  Evidence (PMID 25624485; Homo sapiens; Ras proteins bind GDP/GTP and possess intrinsic GTPase activity.): Because the KRAS-GDP to KRAS-GTP transition catalyzed by the GEF, son of sevenless 1 (SOS1), represents the rate-limiting step for nucleotide exchange, disrupting the activating SOS1/KRAS protein interaction has also been the focus of drug development efforts

SOS2 (Son of sevenless homolog 2) up-regulates KRAS as a guanine nucleotide exchange factor.
  Evidence (PMID 21779497; Homo sapiens): Grb2 binds and activates sos, which then activates ras, and this activates p110 independently of p85.

SRC (Proto-oncogene tyrosine-protein kinase Src) up-regulates KRAS by phosphorylation.
  Evidence (PMID 9096340; Homo sapiens): Expression of v-src, a transforming nonreceptor tyrosine kinase, results in ras activation, and ras function in nih 3t3 cells suppresses transformation by v-src, indicating that in these cells ras-dependent signaling pathways are required for v-src to exert its biological effects.

SRC (Proto-oncogene tyrosine-protein kinase Src) up-regulates the activity of KRAS by phosphorylation at Tyr64 (DTAGQEEySAMRDQY), Tyr32 (QNHFVDEyDPTIEDS).
  Evidence (PMID 34725361; Homo sapiens): Src phosphorylation promotes the intrinsic exchange rate of KRAS Q61H. Wild-type and Q61H-mutant KRAS are both phosphorylated by Src on Tyr32 and Tyr64 and dephosphorylated by SHP2, however, SHP2i does not reduce ERK phosphorylation in KRAS Q61H cells.

NF1 (Neurofibromin) down-regulates the activity of KRAS by binding.
  Evidence (PMID 32697994; Homo sapiens, HEK-293 cell): Sprouty-related, EVH1 domain-containing (SPRED) proteins negatively regulate RAS/mitogen-activated protein kinase (MAPK) signaling following growth factor stimulation. This inhibition of RAS is thought to occur primarily through SPRED1 binding and recruitment of neurofibromin, a RasGAP, to the plasma membrane. Here, we report the structure of neurofibromin (GTPase-activating protein [GAP]-related domain) complexed with SPRED1 (EVH1 domain) and KRAS. The structure provides insight into how the membrane targeting of neurofibromin by SPRED1 allows simultaneous interaction with activated KRAS.

PTPN2 (Tyrosine-protein phosphatase non-receptor type 2) down-regulates the activity of KRAS by dephosphorylation.
  Evidence (PMID 33122197; Homo sapiens): Mechanistically, PTPN2 negatively regulates tyrosine phosphorylation of KRAS, which, in turn, affects the activation KRAS and its downstream signaling.

DAB2IP (Disabled homolog 2-interacting protein) down-regulates the activity of KRAS as a GTPase-activating protein.
  Evidence (PMID 27858941; Homo sapiens): The GAP domain of DAB2IP is homologous to other Ras-GAPs, such as GAP120 and neurofibromin (NF1), and can stimulate the GTPase activity of RAS proteins both in vitro and in cancer cell lines. DAB2IP is able to stimulate in vitro and in vivo the GTPase activity of RAS proteins (H-Ras, K-Ras, and N-Ras) facilitating GTP hydrolysis to GDP.

LZTR1 (Leucine-zipper-like transcriptional regulator 1) down-regulates the activity of KRAS by ubiquitination at Lys170 (IRQYRLKkISKEEKT).
  Evidence (PMID 30442762; Homo sapiens, HEK-293 cell): By trapping LZTR1 complexes from intact mammalian cells, we identified the guanosine triphosphatase RAS as a substrate for the LZTR1-CUL3 complex. Ubiquitome analysis showed that loss of Lztr1 abrogated Ras ubiquitination at lysine-170. LZTR1-mediated ubiquitination inhibited RAS signaling by attenuating its association with the membrane.

LZTR1 (Leucine-zipper-like transcriptional regulator 1) down-regulates the quantity of KRAS by ubiquitination.
  Evidence (PMID 31337872; Homo sapiens, HEK-293 cell): We demonstrate that LZTR1 facilitates the polyubiquitination and degradation of RAS via the ubiquitin-proteasome pathway, leading to the inhibition of the RAS/MAPK signaling.